NKX6-1 (NK6 homeobox 1)
Signalling relations curated in SPIKE. Organism: Homo sapiens.

Upstream: ATF1 activates (+) NKX6-1 by transcription regulation [Jishage 2003, PMID 12527906]